L-leucine biosynthesis in Buchnera aphidicola subsp. Schizaphis graminum (strain Sg)

Class: Amino-acid biosynthesis

Sub-pathway: L-leucine from 3-methyl-2-oxobutanoate
Step 1 of 4: 2-isopropylmalate synthase, gene leuA (BUsg_PL4), UniProt O85063, EC 2.3.3.13
  3-methyl-2-oxobutanoate + acetyl-CoA + H2O = (2S)-2-isopropylmalate + CoA + H(+) [RHEA:21524]
  Cofactors: Mn(2+)
  Location: Cytoplasm
  Evidence for the pathway: by sequence model
Step 2 of 4: 3-isopropylmalate dehydratase large subunit, gene leuC (BUsg_PL6), UniProt O85065, EC 4.2.1.33
  (2R,3S)-3-isopropylmalate = (2S)-2-isopropylmalate [RHEA:32287]
  Cofactors: [4Fe-4S] cluster
  Evidence for the pathway: by sequence model
Step 2 of 4: 3-isopropylmalate dehydratase small subunit, gene leuD (BUsg_PL7), UniProt O85066, EC 4.2.1.33
  (2R,3S)-3-isopropylmalate = (2S)-2-isopropylmalate [RHEA:32287]
  Function: Catalyzes the isomerization between 2-isopropylmalate and 3-isopropylmalate, via the formation of 2-isopropylmaleate.
Step 3 of 4: 3-isopropylmalate dehydrogenase, gene leuB (BUsg_PL5), UniProt O85064, EC 1.1.1.85
  (2R,3S)-3-isopropylmalate + NAD(+) = 4-methyl-2-oxopentanoate + CO2 + NADH [RHEA:32271]
  Cofactors: Mg(2+), Mn(2+)
  Location: Cytoplasm
  Function: Catalyzes the oxidation of 3-carboxy-2-hydroxy-4-methylpentanoate (3-isopropylmalate) to 3-carboxy-4-methyl-2-oxopentanoate. The product decarboxylates to 4-methyl-2 oxopentanoate.
  Evidence for the pathway: by sequence model
